Reaction: ATP + Ribulosecadaverine <-> ADP + Ribulosecadaverine 3-phosphate (SABIO-RK)

Enterococcus faecium: protein-ribulosamine 3-kinase (EC 2.7.1.172). Source: Many fructosamine 3-kinase homologues in bacteria are ribulosamine/erythrulosamine 3-kinases potentially involved in protein deglycation (PMID 17681011).
  - Ribulosecadaverine + ATP => ADP + Ribulosecadaverine 3-phosphate; recombinant; pH 7.1, 30 °C; Km(Ribulosecadaverine) 4.4e-05 M, Vmax 2.233e-05 mol s^-1 g^-1, concentration(ATP) 5e-05 M
Lactobacillus plantarum: protein-ribulosamine 3-kinase (EC 2.7.1.172). Source: Many fructosamine 3-kinase homologues in bacteria are ribulosamine/erythrulosamine 3-kinases potentially involved in protein deglycation (PMID 17681011).
  - Ribulosecadaverine + ATP => Ribulosecadaverine 3-phosphate + ADP; recombinant; pH 7.1, 30 °C; Km(Ribulosecadaverine) 0.00034 M, concentration(ATP) 5e-05 M, Vmax 4.767e-05 mol s^-1 g^-1